MNXR196956: reaction in the MetaNetX namespace

Reaction: (2R,6Z)-2-hydroxy-6-(hydroxymethylidene)-2,5-dimethylcyclohex-4-ene-1,3-dione (MNXM1368553) + 2-oxoglutarate (MNXM1368744) + O2 (MNXM735438) = 4,7-dihydroxy-2-methyl-5-oxocyclohepta-1,3,6-triene-1-carbaldehyde (MNXM1368605) + CO2 (MNXM13) + H(+) (MNXM1) + succinate (MNXM25) + H2O (WATER)
Mass and charge balanced.

The same reaction in each source database:
- ModelSEED rxn42631: O2 + 2-Oxoglutarate + (2R,6Z)-2-hydroxy-6-(hydroxymethylidene)-2,5-dimethylcyclohex-4-ene-1,3-dione = H2O + CO2 + Succinate + 4,7-dihydroxy-2-methyl-5-oxocyclohepta-1,3,6-triene-1-carbaldehyde
